# cysteine desulfurase / selenocysteine lyase
KEGG ortholog K11717
Symbol: sufS
EC: 2.8.1.7, 4.4.1.16

## Reactions catalysed
* L-Selenocysteine + Reduced acceptor <=> Hydrogen selenide + L-Alanine + Acceptor (R03599)
* L-Cysteine + [Protein]-L-cysteine <=> L-Alanine + [Protein]-S-sulfanyl-L-cysteine (R11528)

## Pathways
* Selenocompound metabolism (map00450)
* Metabolic pathways (map01100)

## Functional classification
* Enzymes > 2. Transferases > 2.8  Transferring sulfur-containing groups > 2.8.1  Sulfurtransferases > 2.8.1.7  cysteine desulfurase
* Enzymes > 4. Lyases > 4.4  Carbon-sulfur lyases > 4.4.1  Carbon-sulfur lyases (only sub-subclass identified to date) > 4.4.1.16  selenocysteine lyase

## Genes in model organisms
* Arabidopsis thaliana (thale cress): CPNIFS
* Escherichia coli K-12 MG1655: sufS
* Bacillus subtilis subsp. subtilis 168: sufS
* Oryza sativa japonica (Japanese rice): 4351999
* Mycobacterium tuberculosis H37Rv: csd
* Synechocystis sp. PCC 6803: nifS

## Cross-references
* COG: COG0520
* GO: 0031071 0009000

## References
* Lacourciere GM et al. Escherichia coli NifS-like proteins provide selenium in the pathway for the biosynthesis of selenophosphate. J Biol Chem 275:23769-73 (2000) doi:10.1074/jbc.M000926200
* Loiseau L et al. Biogenesis of Fe-S cluster by the bacterial Suf system: SufS and SufE form a new type of cysteine desulfurase. J Biol Chem 278:38352-9 (2003) doi:10.1074/jbc.M305953200
